Organism: Saccharomyces cerevisiae S288C
Source: Gene Ontology annotations (SGD)

Activated targets (1):
- HSP12 (S000001880), lipid-binding protein HSP12: target of positive regulation of transcription by RNA polymerase II, mutant phenotype, PMID 18048413

Regulon: NCB2 regulon
Regulator gene: S000002805, negative cofactor 2 transcription regulator complex subunit NCB2
